Diagrammatic illustration of the glucose metabolism routes, including the polyol, hexosamine, and PKC pathways, in the development of diabetes problems
The Relationship Between Aldose Reductase and Isoxazole Derivatives: An In Vitro and In Silico Approach to Its Correlation With Diabetic Conditions. Ahmet Esat Göner, et al. Biotechnol Appl Biochem. 2025 Jun 06;73(1). PMC12902737, F2

Diagrammatic illustration of the glucose metabolism routes, including the polyol, hexosamine, and PKC pathways, in the development of diabetes problems. The list of abbreviations is as follows: AGEs: advanced glycation end products, AR: aldose reductase, CAT: catalase, DAG: diacylglycerol, Fructose‐6‐P: fructose‐6‐phosphate, Glucose‐6‐P: glucose‐6‐phosphate, Glyceraldehyde‐3‐P: glyceraldehyde‐3‐phosphate, GR: glutathione reductase, NF‐κB: nuclear factor kappa B, PAI‐1: plasminogen activator inhibitor‐1, PARP: poly (ADP‐ribose) polymerase, PKC: protein kinase C, SOD: superoxide dismutase, TGF‐beta 1: transforming growth factor‐beta 1, UDP‐GlcNAC: uridine diphosphate N‐acetylglucosamine, VEGF: vascular endothelial growth factor [20]

Automatic matches of the figure's words to Homo sapiens gene names (unchecked): AR, POMP, CAT
